Mur regulon
Bradyrhizobium sp. BTAi1, RegPrecise 3

Biological process: Manganese homeostasis
Effector: Iron ion, (Fe2+)
Regulator family: FUR
Regulator locus tag: BBta_0044
Regulog: Mur - Rhizobiales
Regulator type: Transcription factor
Regulation mode: repressor
Size: 3 genes in 3 operons
Method: comparative genomics reconstruction; positions are relative to the first gene's start codon

Regulated operons:
Operon BBta_7486
  Site: TTTGCAAATTAATCGCAAT at -161 (score 5.2)
  BBta_7486: Possible outer membrane protein
Operon mntH
  Site: CTTGCAAATAAGTTGCATT at -86 (score 5.2)
  mntH (BBta_4658): Manganese transport protein MntH
Operon irr1
  Site: GTTGCGATAAGCTTGCATC at -76 (score 3.6)
  irr1 (BBta_0071): Iron-responsive regulator Irr paralog
